# F420H2 dehydrogenase subunit D
KEGG ortholog K22161
Symbol: fpoD
EC: 1.5.98.3

## Functional classification
- KEGG Orthology (KO) > Not Included in Pathway or Brite > Unclassified: metabolism > Enzymes with EC numbers
- Enzymes > 1. Oxidoreductases > 1.5  Acting on the CH-NH group of donors > 1.5.98  With other, known, physiological acceptors > 1.5.98.3  coenzyme F420:methanophenazine dehydrogenase

## Cross-references
- COG: COG0649
- TC: 3.D.9.1

## References
- Baumer S et al. The F420H2 dehydrogenase from Methanosarcina mazei is a Redox-driven proton pump closely related to NADH dehydrogenases. J Biol Chem 275:17968-73 (2000) doi:10.1074/jbc.M000650200
